EC 4.8.1.2: aliphatic aldoxime dehydratase (BRENDA) (part 2 of 2)

Raedisch, R.; Chmatal, M.; Rucka, L.; Novotny, P.; Petraskova, L.; Halada, P.; Kotik, M.; Patek, M.; Martinkova, L. Overproduction and characterization of the first enzyme of a new aldoxime dehydratase family in Bradyrhizobium sp. (2018), Int. J. Biol. Macromol., 115, 746-753 .
Organisms: Pseudomonas chlororaphis, Pseudomonas chlororaphis B23
Protein: oxdA (Q7WSJ4) [Pseudomonas chlororaphis, Pseudomonas chlororaphis B23]
Natural substrates and products: an aliphatic aldoxime -> an aliphatic nitrile + H2O [Pseudomonas chlororaphis, Pseudomonas chlororaphis B23]
Names used: OxdA [Pseudomonas chlororaphis]

Yamada, M.; Hashimoto, Y.; Kumano, T.; Tsujimura, S.; Kobayashi, M. New function of aldoxime dehydratase Redox catalysis and the formation of an unexpected product (2017), PLoS ONE, 12, e0175846 .
Organisms: Pseudomonas chlororaphis
Protein: oxdA (Q7WSJ4)
Substrates and products: enzyme additionally shows catalase activity, reaction of EC 1.11.1.6, and peroxidase activity
Variants: H320D (mutant shows increased catalase and peroxidase activity. The kcat value for H2O2 is 30times higher than that of wild-type, and the peroxidase activity is dozens of times higher)
Application: synthesis (mutant H320D converts 1-methoxynaphthalene in a peroxidase reaction to 1-methoxy-2-naphtalenol, i.e. Russig's blue)

Betke, T.; Higuchi, J.; Rommelmann, P.; Oike, K.; Nomura, T.; Kato, Y.; Asano, Y.; Groeger, H. biocatalytic synthesis of nitriles through dehydration of aldoximes The substrate scope of aldoxime dehydratases (2018), ChemBioChem, 19, 768-779 .
Organisms: Pseudomonas chlororaphis, Pseudomonas chlororaphis B23
Substrates and products: (1E)-2-(1,3-benzodioxol-5-yl)-N-hydroxypropan-1-imine -> (2S)-2-(1,3-benzodioxol-5-yl)propanenitrile + H2O (17% conversion, 56% ee (S)) [Pseudomonas chlororaphis, Pseudomonas chlororaphis B23]; (1E)-N-hydroxy-2,6-dimethylhept-5-en-1-imine -> (2S)-2,6-dimethylhept-5-en-1-imine + H2O (38% conversion, 43% ee (+)) [Pseudomonas chlororaphis, Pseudomonas chlororaphis B23]; (1E)-N-hydroxy-2-(thiophen-2-yl)propan-1-imine -> (2R)-2-(thiophen-2-yl)propanenitrile + H2O (18% conversion, 35% ee (-)) [Pseudomonas chlororaphis, Pseudomonas chlororaphis B23]; (1E)-N-hydroxy-2-phenylpropan-1-imine -> (2S)-2-phenylpropanenitrile + H2O (26% conversion, 91% ee (S)) [Pseudomonas chlororaphis, Pseudomonas chlororaphis B23]; (1E)-N-hydroxybutan-1-imine -> butanenitrile + H2O [Pseudomonas chlororaphis, Pseudomonas chlororaphis B23]; (1E)-N-hydroxyethanimine -> acetonitrile + H2O [Pseudomonas chlororaphis]; (Z)-1-(cyclohex-3-en-1-yl)-N-hydroxymethanimine -> (1S)-cyclohex-3-ene-1-carbonitrile + H2O (54% conversion, 4% ee (+)) [Pseudomonas chlororaphis]
Subunits: homodimer (2 * 40129, calculated from amino acid sequence) [Pseudomonas chlororaphis]
Molecular weight: 76400 Da (gel filtration) [Pseudomonas chlororaphis]
pH optimum: 5.5 [Pseudomonas chlororaphis]
Temperature optimum: 45 °C [Pseudomonas chlororaphis]
pH stability: 6-8 (the enzyme is stable in the pH range 6.0 to 8.0) [Pseudomonas chlororaphis]
Thermal stability: 40 °C (the enzyme is stable at temperatures below 40°C) [Pseudomonas chlororaphis]
Names used: OxdA [Pseudomonas chlororaphis]

Kato, Y.; Yoshida, S.; Xie, S.X.; Asano, Y. Aldoxime dehydratase co-existing with nitrile hydratase and amidase in the iron-type nitrile hydratas(E)-producer Rhodococcus sp. N-771 (2004), J. Biosci. Bioeng., 97, 250-259 .
Organisms: Rhodococcus sp. N-771
Natural substrates and products: an aliphatic aldoxime -> an aliphatic nitrile + H2O (the enzyme preferentially acts on aliphatic-type substrates)
Substrates and products: (E)-4-chlorobenzaldoxime -> ? (0.331% activity in the presence of Na2S compared to (Z)-phenylacetaldehyde oxime); (E)-4-tolualdoxime -> ? (0.488% activity in the presence of Na2S compared to (Z)-phenylacetaldehyde oxime); (E)-benzaldoxime -> ? (1.92% activity in the presence of Na2S compared to (Z)-phenylacetaldehyde oxime); (E)-furfurylaldoxime -> ? (0.504% activity in the presence of Na2S compared to (Z)-phenylacetaldehyde oxime); (E)-pyridine-3-aldoxime -> ? (0.535% activity in the presence of Na2S compared to (Z)-phenylacetaldehyde oxime); (E)-thiophene-2-acetaldoxime -> ? (26.3% activity in the presence of Na2S compared to (Z)-phenylacetaldehyde oxime); (E)-thiophene-2-carboxaldoxime -> ? (3.37% activity in the presence of Na2S compared to (Z)-phenylacetaldehyde oxime); (E/Z)-2-phenylpropionaldoxime -> (E/Z)-2-phenylpropiononitrile + H2O (49.8% activity in the presence of Na2S compared to (Z)-phenylacetaldehyde oxime); (E/Z)-4-phenylbutyraldoxime -> phenylbutyronitrile + H2O (29.1% activity in the presence of Na2S compared to (Z)-phenylacetaldehyde oxime); (E/Z)-cinnamaldehyde oxime -> ? (4.28% activity in the presence of Na2S compared to (Z)-phenylacetaldehyde oxime); (E/Z)-cyclohexanecarboxaldehyde oxime -> ? (157% activity in the presence of Na2S compared to (Z)-phenylacetaldehyde oxime); (E/Z)-indoleacetaldoxime -> indoleacetonitrile + H2O (41.7% activity in the presence of Na2S compared to (Z)-phenylacetaldehyde oxime); (E/Z)-isobutyraldoxime -> ? (89.6% activity in the presence of Na2S compared to (Z)-phenylacetaldehyde oxime); (E/Z)-isocapronaldoxime -> isocapronitrile + H2O (48.7% activity in the presence of Na2S compared to (Z)-phenylacetaldehyde oxime); (E/Z)-isovaleraldoxime -> isovaleronitrile + H2O (120% activity in the presence of Na2S compared to (Z)-phenylacetaldehyde oxime); (E/Z)-mandelaldoxime -> mandeloacetonitrile + H2O (11.7% activity in the presence of Na2S compared to (Z)-phenylacetaldehyde oxime); (E/Z)-n-butyraldoxime -> n-butyronitrile + H2O (100% activity in the presence of Na2S compared to (Z)-phenylacetaldehyde oxime); (E/Z)-n-capronaldoxime -> n-caprononitrile + H2O (85.5% activity in the presence of Na2S compared to (Z)-phenylacetaldehyde oxime); (E/Z)-n-valeraldoxime -> n-valeronitrile + H2O (68.3% activity in the presence of Na2S compared to (Z)-phenylacetaldehyde oxime); (E/Z)-propionaldoxime -> propionitrile + H2O (87.7% activity in the presence of Na2S compared to (Z)-phenylacetaldehyde oxime); (Z)-3-phenylpropionaldoxime -> 3-phenylpropiononitrile (69.6% activity in the presence of Na2S compared to (Z)-phenylacetaldehyde oxime); (Z)-4-chlorophenylacetaldoxime -> 4-chlorophenylacetonitrile + H2O (3.39% activity in the presence of Na2S compared to (Z)-phenylacetaldehyde oxime); (Z)-naphthoacetaldoxime -> naphthoacetonitrile + H2O (2.71% activity in the presence of Na2S compared to (Z)-phenylacetaldehyde oxime); (Z)-phenylacetaldehyde oxime -> phenylacetonitrile + H2O (100% activity in the presence of Na2S); the following compounds are inert as substrates: ((E/Z))-diphenylacetaldoxime, ((E/Z))-4-hydroxyphenylacetaldoxime, (E)-1-naphthoaldoxime, (E)-anisaldoxime, (E)-quinolin(E)-2-carboxaldehyde oxime, (E)-terephthalaldehyde oxime, (E)-isophthalaldehyde oxime, (E)-pyrazinecarboxaldoxime, (E)-indol(E)-3-carboxaldehyde oxime, (Z)-crotonaldoxime, ((E/Z))-methacrylaldoxime, ((E/Z))-O-benzylphenylacetaldehyde oxime, (E)-phenylacetaldehyde oxime hydrazone, ((E/Z))-O-acetyl-phenylacetaldehyde oxime, ((E/Z))-phenylacetone oxime and ((E/Z))-acetophenone oxime
Cofactors: heme b
Metals and ions: Co2+ (the enzyme activity is increased 14fold by 1 mM Co2+); D-cycloserine (the enzyme activity is increased 1.6fold at 0.1 mM D-cycloserine in the presence of Na2S); EDTA (the enzyme activity is increased 2.1fold at 0.1 mM EDTA in the presence of Na2S); Fe2+ (the enzyme activity is increased 23.5fold by 1 mM Fe2+); Fe3+ (the enzyme activity is increased 24.3fold by 1 mM Fe3+); the following metal ions do not inhibit the enzyme activity under any reaction conditions: Li+, B4+, Na+, Mg2+, K+, Ca2+, Mn2+, Ti2+, Cr3+, Rb+, Mo6+, Ag+, Cs+, Ba2+ and Pb2+; Sn2+ (the enzyme activity is increased 3.6fold by 1 mM Sn2+); Tiron (the enzyme activity is increased 7.2fold at 0.1 mM Tiron in the presence of Na2S); Zn2+ (the enzyme activity is increased 2.5fold by 1 mM Zn2+)
Activators (+): 2-mercaptoethanol (the enzyme activity is enhanced 1.8fold by 1 mM); cysteamine (the enzyme activity is enhanced 2.3fold by 1 mM); duroquinone (the enzyme activity is increased 6.7fold in the absence of Na2S); FAD (the enzyme activity is enhanced 3fold by 1 mM); FMN (the enzyme activity is enhanced 7.2fold by 1 mM); L-cysteine (the enzyme activity is enhanced 2.4fold by 1 mM); the activity is not increased by the additions of NaHSO3, Na2SO4, NaHSO4or Na2S2O7. The following coenzymes do not affect the reaction: pantothenate, phosphoenolpyruvate, NaF, pyridoxal, dehydroascorbate, glutathione, glutathione disulfide, NAD(P)(H), D-glucose 6-phosphate, glutathione disulfide, dehydroascorbic acid, CoA-SH, AXP, GXP, and IXP; Na2S (the enzyme activity is enhanced 4.5fold by 1 mM); Na2S2O4 (the enzyme activity is enhanced 2.3fold by 1 mM); Na2S2O5 (the enzyme activity is enhanced 13.8fold by 1 mM); Na2SO3 (the enzyme activity is enhanced 5.4fold by 1 mM); riboflavin (the enzyme activity is enhanced 3.4fold by 1 mM); thioglycerol (the enzyme activity is enhanced 3.5fold by 1 mM); vitamin K3 (the enzyme activity is increased 23fold in the presence of Na2S)
Inhibitors (-): (E)-benzaldoxime; 2-phenylenediamine (slight inhibition in the absence of Na2S); acetophenone; As3+; Cd2+; Cu+; Cu2+; D-cycloserine (35% inhibition at 0.1 mM in the absence of Na2S); digallol (slight inhibition in the absence of Na2S); EDTA (45% inhibition at 0.1 mM in the absence of Na2S); guaiacol (slight inhibition in the absence of Na2S); Hg2+; not inhibited by hydrazine; phenylacetone; phenylhydrazine; Tiron (55% inhibition at 0.1 mM in the absence of Na2S)
Specific activity: 3.92 µmol/min/mg (after 7.1fold purification, at pH 8.0 and 30°C)
Subunits: homodimer (2 * 39868, calculated from amino acid sequence)
Molecular weight: 80000 Da (gel filtration)
pH optimum: 8
Temperature optimum: 30 °C
Cloning: expressed in Escherichia coli BL21 Star (DE3) cells
Purification: ammonium sulfate precipitation, DEAE column chromatography, butyl-Toyopearl column chromatography and Superdex 200 gel filtration
Names used: OxdRE